EC 5.4.99.5: chorismate mutase (BRENDA) (part 2 of 6)
Reaction: chorismate = prephenate
Crystal structure in Mycobacterium tuberculosis: alone and in complex with 3-deoxy-D-arabino-heptulosonate-7-phosphate synthase, hanging drop vapor diffusion method, using 25% (w/v) PEG 1500 and 0.1 M MMT buffer (L-malic acid, MES, Tris) pH 8.0-9.0 [Okvist 2009]; in complex with L-malate, hanging drop vapor diffusion method, using 15% (w/v) PEG 1500 and 0.1 M of the L-malate-containing MMT buffer system pH 8.0-9.0 [Sasso 2009]
Cloning in Mycobacterium tuberculosis: expression in Escherichia coli BL21 (DE3) [Qamra 2005]; expression in Escherichia coli [Sasso 2005]; expression in Escherichia coli BL21 [Prakash 2005]; *MtCM prepared from Escherichia coli strain KA29 [Krengel 2006]; overexpressed in Escherichia coli BL21 (DE3). Mycobacterium tuberculosis CMs are believed to have evolved from duplication of an ancestral CM gene, formation of the active site in a single polypeptide chain appears to be a consequence of this duplication event [Qamra 2006]; Escherichia coli strains C600lambda lysogen, MZ1, Nova Blue, BL21(DE3) [Kim 2006]; Escherichia coli strain KA29 [Okvist 2006]; expressed in Escherichia coli BL21(DE3) cells [Kim 2008]; expressed in Escherichia coli strain KA13 [Okvist 2009, Sasso 2009]; the Rv1885c gene product is synthesized with an N-terminal signal sequence of 33 amino acids, which is cleaved off upon heterologous expression in Escherichia coli, and transported into the periplasmic space [Khanapur 2017]
Purification in Mycobacterium tuberculosis: to homogeneity [Qamra 2005]; to near homogeneity [Prakash 2005]; *MtCM, which has a melting temperature of 48°C, rapidly renatures after heat denaturation, and have subsequently exploited this feature for purifying the enzyme [Okvist 2006]; subtilisin column chromatography and Sephadex G-75 gel filtration [Kim 2008]; ammonium sulfate precipitation, Ni-NTA agarose column chromatography, and Superdex 75 gel filtration [Okvist 2009]; anion exchange column chromatography, Superdex 75 gel filtration [Sasso 2009]
Renaturation in Mycobacterium tuberculosis: thermal denaturation shows a sharp transition from the native to the denatured state, with a calculated Tm of 48°C. Upon subsequent cooling, the protein renatured easily [Sasso 2005]
Application in Mycobacterium tuberculosis: drug development (the enzyme serves as a potential target for the development of inhibitors specific to the pathogen) [Qamra 2005]; drug development (MtCM might play a role in host-pathogen interactions, making it an important target for designing inhibitor molecules against the deadly pathogen) [Qamra 2006]; drug development (multiple-drug-resistant tuberculoses bacillus and its synergism with HIV-characterization of new enzyme targets and the development of new drugs) [Agrawal 2007]; drug development (advantage of the nonoccurance of CMs in human, develop antimicrobial drugs to combat dreaded human pathogens such as Mycobacterium tuberculosis) [Kim 2006]; drug development (fighting diseases such as tuberculosis. Since vertebrates lack the shikimate pathway for the biosynthesis of aromatic compounds and thus do not possess chorismate mutase activity, this enzyme represents a prime target for the development of antibiotics, fungicides and herbicides) [Okvist 2006]; drug development (the secretory isozyme is a target for the discovery of anti-tubercular agents) [Khanapur 2017]; drug development (since vertebrates lack the shikimate pathway for the biosynthesis of aromatic compounds and thus do not possess chorismate mutase activity, the enzyme represents a prime target for the development of antibacterials) [Alokam 2014]
Names used in Mycobacterium tuberculosis: chorismate mutase [Qamra 2005, Sasso 2005, Prakash 2005, Krengel 2006, Qamra 2006, Agrawal 2007, Okvist 2006]; CM [Sasso 2005]; MtCM [Sasso 2005, Agrawal 2007, Kim 2006, Okvist 2006]; MtbCM [Qamra 2006, Khanapur 2017]; Mycobacterium tuberculosis chorismate mutase [Qamra 2006]; Mycobacterium tuberculosis H37Rv chorismate mutase [Agrawal 2007]; chorismate mutase (belongs to the *AroQclass of chorismate mutases) [Kim 2006]; 105-MtCM [Kim 2008]; 90-MtCM [Kim 2008]; Rv0948c [Kim 2008, Okvist 2009]; Rv1885c [Khanapur 2017]; MTB chorismate mutase [Jeankumar 2014]; MTB CM [Jeankumar 2014, Alokam 2014]

Protein in Escherichia coli: studied in [Cotton 1965, Bartlett 1988, Stewart 1990, Hertel 1991, Christendat 1998, Zhang 2003, Mandal 2003, Hediger 2004, Chavez-Bejar 2008, Tzin 2009]; K12; bifunctional enzyme chorismate mutase/prephenate dehydratase [Gething 1976a, Gething 1976b, Hoare 1982, Davidson 1987b]; bifunctional enzyme chorismate mutase/prephenate dehydratase [Davidson 1987a, Stewart 1991, Zhang 1998]; monofunctional enzyme [Lee 1998]; K12 [Eberhard 1993]; mutant enzymes Lys39Arg, Lys39Asn, Lys39Gln, Gln88Arg, and Gln88Glu [Zhang 1996]; pheA (P0A9J8) [MacBeath 1998, Zhang 2005a, Lassila 2005, Lassila 2007]; pheA (C7EXK8) [Wu 2018]
Natural substrates and products in Escherichia coli: Chorismate -> ? (in the biosynthesis of Phe and Tyr, there are two enzymes or enzyme complexes metabolizing chorismate, one leading through prephenate to phenylpyruvate and the other leading through prephenate to 4-hydroxyphenylpyruvate) [Cotton 1965]; Chorismate -> ? [Eberhard 1993]; Chorismate -> Prephenate (biosynthesis of aromatic amino acids) [Christendat 1998, MacBeath 1998]; Chorismate <=> Prephenate (phenylalanine biosynthesis) [Zhang 2003]; Chorismate -> Prephenate (shikimate pathway in bacteria, fungi and higher plants that leads to tyrosine and phenylalanine) [Mandal 2003]; Chorismate -> Prephenate [Zhang 2005a, Hediger 2004, Lassila 2005, Lassila 2007]
Substrates and products in Escherichia coli: Chorismate -> Prephenate [Cotton 1965, Gething 1976a, Gething 1976b, Davidson 1987a, Stewart 1991, Bartlett 1988, Stewart 1990, Lee 1998, Hertel 1991, Eberhard 1993, Zhang 1996, Zhang 1998, Davidson 1987b, Christendat 1998, MacBeath 1998, Mandal 2003, Chavez-Bejar 2008, Tzin 2009]; Chorismate -> Prephenate ((-)-chorismate. No activity with (+)-chorismate) [Hoare 1982]; Chorismate <=> Prephenate (reversible only in presence of P-protein) [Zhang 2003]
Cofactors in Escherichia coli: NAD+ (enhances activity) [Davidson 1987a]
Inhibitors (-) in Escherichia coli: L-Phe [Cotton 1965, Gething 1976a, Hertel 1991, Davidson 1987b]; L-Tyr [Cotton 1965, Davidson 1987a, Hertel 1991]; NaCl (inhibition is cooperative, NaCl also increases the sensitivity of the enzyme to inhibition by Phe) [Gething 1976a]; 5,5'-dithiobis(2-nitrobenzoate) [Davidson 1987a]; iodoacetamide [Davidson 1987a]; (2E)-8-exo-3-Hydroximino-8-hydroxy-2-oxabicyclo-[3.3.1]non-6-ene-5-carboxylic acid (poor) [Bartlett 1988]; 3-endo,6-exo-6-Hydroxy-7-bicyclo[3.3.1]-nonene-1,3-dicarboxylic acid (poor) [Bartlett 1988]; 3-endo,8-exo-8-Hydroxy-2-oxabicyclo[3.3.1]non-6-ene-3,5-dicarboxylic acid (potent) [Bartlett 1988]; 8-exo-8-Hydroxy-2-oxabicyclo[3.3.1]nona-3,6-diene-3,5-dicarboxylic acid (slight) [Bartlett 1988]; Transition state analogue inhibitor [Lee 1998]; prephenate (competitive) [Davidson 1987b]; prephenate (competitive inhibition) [Christendat 1998]; (1R,3R,5S)-3-carboxy-1-hydroxy-2-oxabicyclo[3.3.1]non-6-ene-5-carboxylate [Mandal 2003]; (1S,3R,5R)-1-hydroxy-5-nitro-2-oxabicyclo[3.3.1]non-6-ene-3-carboxylic acid [Mandal 2003]; (1S,3S,5R)-1-hydroxy-5-nitro-2-oxabicyclo[3.3.1]non-6-ene-3-carboxylic acid [Mandal 2003]; (1R,2S,3S,5S,7S)-10-hydroxy-3-oxo-2-oxa-5-azatricyclo[4.3.1.1(4,8)]undecane-8-carboxylate (does not display tighter binding to the enzyme than the native substrate chorismate or greater inhibitory action than the ether analogue) [Hediger 2004]; (1R,3R,5S,8R)-2-azatricyclo[3.3.1.0(1,8)]-non-6-ene-3,5-dicarboxylate (exo arizidine analogue, no time-dependent loss of activity is observed in the presence of this potentially reactive aza inhibitor) [Hediger 2004]; (1R,3R,5S,8S)-8-hydroxy-2-azabicyclo[3.3.1]non-6-ene-3,5-dicarboxylate (does not display tighter binding to the enzyme than the native substrate chorismate or greater inhibitory action than the ether analogue) [Hediger 2004]; (1R,3S,5S,8S)-8-hydroxy-2-azabicyclo[3.3.1]non-6-ene-3,5-dicarboxylate (does not display tighter binding to the enzyme than the native substrate chorismate or greater inhibitory action than the ether analogue) [Hediger 2004]; (1S,4S,6R,8S,10S)-3-oxo-5-aza-2-oxa-tetracyclo[4.3.1.(4,8).0(6,10)]undecane-8-carboxylate (tetracyclic lactone, no time-dependent loss of activity is observed in the presence of this potentially reactive aza inhibitor) [Hediger 2004]
Ki in Escherichia coli: 0.0023 mM for (1R,3R,5S)-3-carboxy-1-hydroxy-2-oxabicyclo[3.3.1]non-6-ene-5-carboxylate (30°C, pH 7.5, chorismate mutase domain of P-protein) [Mandal 2003]; 0.0076 mM for (1S,3R,5R)-1-hydroxy-5-nitro-2-oxabicyclo[3.3.1]non-6-ene-3-carboxylic acid (30°C, pH 7.5, chorismate mutase domain of P-protein) [Mandal 2003]
KM in Escherichia coli: 0.04 mM for chorismate (in presence of NAD+) [Davidson 1987a]; 0.092 mM for chorismate (pH 7.5, in absence of NAD+) [Davidson 1987a]; 0.29 mM for chorismate (genetically engineered monofunctional chorismate mutase that contains only 109 amino acids) [Stewart 1990]; 0.3 mM for chorismate (wild-type enzyme) [Zhang 1996]; 0.45 mM for chorismate (mutant enzyme Lys39Asn) [Zhang 1996]; 0.59 mM for chorismate (mutant enzyme Lys39Arg) [Zhang 1996]; 1.16 mM for chorismate (mutant enzyme Lys39Gln) [Zhang 1996]; when the pH increases from pH 6.2 to pH 8.6 the Km-values for prephenate and chorismate increase substantially [Davidson 1987b]; 0.47-1 mM for prephenate [Davidson 1987b]; 0.041 mM for chorismate (30°C, pH 7.2, mutant H347N) [Christendat 1998]; 0.045 mM for chorismate (30°C, pH 7.2, wild-type) [Christendat 1998]; 0.051 mM for chorismate (30°C, pH 7.2, mutant H153N) [Christendat 1998]; 0.053 mM for chorismate (30°C, pH 7.2, mutant H131A) [Christendat 1998]; 0.068 mM for chorismate (30°C, pH 7.2, mutant H197N) [Christendat 1998]; 0.098 mM for chorismate (30°C, pH 7.2, mutant H257A) [Christendat 1998]; 0.099 mM for chorismate (30°C, pH 7.2, mutant H265A) [Christendat 1998]; 0.126 mM for chorismate (30°C, pH 7.2, mutant H239N) [Christendat 1998]; 0.225 mM for chorismate (30°C, pH 7.2, mutant H245N) [Christendat 1998]; 0.226 mM for chorismate (37°C, pH 7.8, in presence of P-protein) [Zhang 2003]; 0.296 mM for chorismate (37°C, pH 7.8) [Zhang 2003]; 0.549 mM for prephenate (37°C, pH 7.8, in presence of P-protein) [Zhang 2003]; 0.59-1 mM for chorismate (37°C, pH 7.8, DELTA102-285 in presence of 2 mM phenylalanine) [Zhang 2003]; 0.628 mM for chorismate (37°C, pH 7.8, DELTA102-285 in presence of 0.5 mM phenylalanine) [Zhang 2003]; 1.036 mM for chorismate (37°C, pH 7.8, DELTA102-285 in presence of 0.05 mM phenylalanine) [Zhang 2003]; 2.547 mM for chorismate (37°C, pH 7.8, DELTA102-285) [Zhang 2003]; 0.39 mM for chorismate (chorismate mutase domain of P-protein) [Mandal 2003]; 0.22 mM for chorismate (mutant A32S) [Lassila 2005]; 0.249 mM for chorismate (mutant L7I) [Lassila 2005]; 0.304 mM for chorismate (wild type) [Lassila 2005]; 0.365 mM for chorismate (mutant V35I) [Lassila 2005]; 0.669 mM for chorismate (mutant I81L/V85I) [Lassila 2005]; The Km of the active complementations (position 7, 32, 35, 48, 81 and 85) is shown [Lassila 2007]
kcat in Escherichia coli: 0.00983 s-1 for chorismate (mutant enzyme Lys39Arg) [Zhang 1996]; 0.0492 s-1 for chorismate (mutant enzyme Lys39Asn) [Zhang 1996]; 0.123 s-1 for chorismate (mutant enzyme Lys39Arg) [Zhang 1996]; 41.4 s-1 for chorismate (wild-type enzyme) [Zhang 1996]; 39 s-1 for chorismate (wild-type enzyme) [Zhang 1998]; 40.7 s-1 for chorismate (genetically engineered enzyme containg the amino acid residues 1-300) [Zhang 1998]; 44.3 s-1 for chorismate (genetically engineered enzyme containg the amino acid residues 1-285) [Zhang 1998]; turnover of mutant H189N enzyme is lower than 0.0025 per second [Christendat 1998]; for 2-[5-Amino-2-(4-fluoro-phenyl)-6-oxo-6H-pyrimidin-1-yl]-N-(1-benzyl-2-oxo-2-thiazol-2-yl-ethyl)-acetamide (turnover of mutant H189N enzyme is lower than 0.0025 per second) [Christendat 1998]; 2.3 s-1 for chorismate (30°C, pH 7.2, mutant H239N) [Christendat 1998]; 4.8 s-1 for chorismate (30°C, pH 7.2, mutant H245N) [Christendat 1998]; 6 s-1 for chorismate (30°C, pH 7.2, mutant H347N) [Christendat 1998]; 7.2 s-1 for chorismate (30°C, pH 7.2, mutant H131A) [Christendat 1998]; 8 s-1 for chorismate (30°C, pH 7.2, mutant H257A) [Christendat 1998]; 10 s-1 for chorismate (30°C, pH 7.2, mutant H153N) [Christendat 1998]; 15 s-1 for chorismate (30°C, pH 7.2, mutant H265A) [Christendat 1998]; 16 s-1 for chorismate (30°C, pH 7.2, mutant H197N) [Christendat 1998]; 27 s-1 for chorismate (30°C, pH 7.2, wild-type) [Christendat 1998]; 94100 s-1 for prephenate (37°C, pH 7.8, in presence of P-protein) [Zhang 2003]; 94140 s-1 for prephenate (37°C, pH 7.8, in presence of P-protein) [Zhang 2003]; 140500 s-1 for chorismate (37°C, pH 7.8, in presence of P-protein) [Zhang 2003]; 141000 s-1 for chorismate (37°C, pH 7.8, in presence of P-protein) [Zhang 2003]; 148900 s-1 for chorismate (37°C, pH 7.8, chorismate mutase) [Zhang 2003]; 149000 s-1 for chorismate (37°C, pH 7.8, chorismate mutase) [Zhang 2003]; 234000 s-1 for chorismate (37°C, pH 7.8, DELTA102-285 in presence of 0.05 mM phenylalanine) [Zhang 2003]; 234100 s-1 for chorismate (37°C, pH 7.8, DELTA102-285 in presence of 0.05 mM phenylalanine) [Zhang 2003]; 253000 s-1 for chorismate (37°C, pH 7.8, DELTA102-285 in presence of 0.5 mM phenylalanine) [Zhang 2003]; 253400 s-1 for chorismate (37°C, pH 7.8, DELTA102-285 in presence of 0.5 mM phenylalanine) [Zhang 2003]; 257900 s-1 for chorismate (37°C, pH 7.8, DELTA102-285 in presence of 2 mM phenylalanine) [Zhang 2003]; 258000 s-1 for chorismate (37°C, pH 7.8, DELTA102-285 in presence of 2 mM phenylalanine) [Zhang 2003]
kcat in Escherichia coli: 365600 s-1 for chorismate (37°C, pH 7.8, DELTA102-285) [Zhang 2003]; 366000 s-1 for chorismate (37°C, pH 7.8, DELTA102-285) [Zhang 2003]; 64 s-1 for chorismate (chorismate mutase domain of P-protein) [Mandal 2003]; 33.4 s-1 for chorismate (mutant I81L/V85I) [Lassila 2005]; 36.55 s-1 for chorismate (mutant L7I) [Lassila 2005]; 38.87 s-1 for chorismate (wild type) [Lassila 2005]; 45.13 s-1 for chorismate (mutant A32S) [Lassila 2005]; 50.77 s-1 for chorismate (mutant V35I) [Lassila 2005]; The kcat of the active complementations (position 7, 32, 35, 48, 81 and 85) is shown [Lassila 2007]
Specific activity in Escherichia coli: 52 µmol/min/mg [Gething 1976a]
Function in Escherichia coli: metabolism (transgenic Arabidopsis plants expressing a truncated, feedback-insensitive chorismate mutase/prephenate dehydratase gene accumulate Phe (up to 100fold compared to control plants) and are more sensitive than wild-type plants to the Trp biosynthesis inhibitor 5-methyl-Trp. Thus Phe biosynthesis competes with Trp biosynthesis from their common precursor chorismate. A number of secondary metabolites derived from all three aromatic amino acids (Phe, Trp and Tyr) are altered in the transgenic plants, implying regulatory cross-interactions between the flux of aromatic amino acid biosynthesis from chorismate and their further metabolism into various secondary metabolites. Truncated PheA expression has a minimal effect on primary metabolism and on the Arabidopsis transcriptome. A high proportion of the feedback-insensitive chorismate mutase/prephenate dehydratase polypeptide produced by this transgene is translocated into the plastids) [Tzin 2009]; metabolism (the enzyme is involved in L-phenylalanine biosynthesis pathway) [Wu 2018]
Variants in Escherichia coli: genetically engineered monofunctional chorismate mutase that contains only 109 amino acids starting with the bifunctional P protein that also exhibits prephenate dehydratase activity and is composed of 386 amino acids [Stewart 1990]; Q88E (mutation of Gln88 to Glu in the monofunctional chorismate mutase results in an enzyme with a pH profile of activity significantly different from that of the wild-type protein) [Lee 1998, Zhang 1996]; K39N (the mutant enzymes Lys39Arg, Lys39Asn, Lys39Gln, Gln88Arg, and Gln88Glu show similar structures to the wild-type enzyme, as indicated by circular dichroism spectra, with Lys39Gln showing small deviation. The turnover numbers for the mutant enzymes Lys39Arg, Lys39Asn and Lys39Gln are 335fold, 820fold and 4090fold lower than the turnover number of the wild-type enzyme, no significant differences in Km-value for chorismate between Lys39Arg, Lys39Asn, and the wild-type enzyme) [Zhang 1996]; K39Q (the mutant enzymes Lys39Arg, Lys39Asn, Lys39Gln, Gln88Arg, and Gln88Glu show similar structures to the wild-type enzyme, as indicated by circular dichroism spectra, with Lys39Gln showing small deviation. The turnover numbers for the mutant enzymes Lys39Arg, Lys39Asn and Lys39Gln are 335fold, 820fold and 4090fold lower than the turnover number of the wild-type enzyme, no significant differences in Km-value for chorismate between Lys39Arg, Lys39Asn, and the wild-type enzyme) [Zhang 1996]; K39R (the mutant enzymes Lys39Arg, Lys39Asn, Lys39Gln, Gln88Arg, and Gln88Glu show similar structures to the wild-type enzyme, as indicated by circular dichroism spectra, with Lys39Gln showing small deviation. The turnover numbers for the mutant enzymes Lys39Arg, Lys39Asn and Lys39Gln are 335fold, 820fold and 4090fold lower than the turnover number of the wild-type enzyme, no significant differences in Km-value for chorismate between Lys39Arg, Lys39Asn, and the wild-type enzyme) [Zhang 1996]; Q88E (the mutant enzymes Lys39Arg, Lys39Asn, Lys39Gln, Gln88Arg, and Gln88Glu show similar structures to the wild-type enzyme, as indicated by circular dichroism spectra, with Lys39Gln showing small deviation. The turnover numbers for the mutant enzymes Lys39Arg, Lys39Asn and Lys39Gln are 335fold, 820fold and 4090fold lower than the turnover number of the wild-type enzyme, no significant differences in Km-value for chorismate between Lys39Arg, Lys39Asn, and the wild-type enzyme) [Zhang 1996]; Q88R (the mutant enzymes Lys39Arg, Lys39Asn, Lys39Gln, Gln88Arg, and Gln88Glu show similar structures to the wild-type enzyme, as indicated by circular dichroism spectra, with Lys39Gln showing small deviation. The turnover numbers for the mutant enzymes Lys39Arg, Lys39Asn and Lys39Gln are 335fold, 820fold and 4090fold lower than the turnover number of the wild-type enzyme, no significant differences in Km-value for chorismate between Lys39Arg, Lys39Asn, and the wild-type enzyme) [Zhang 1996]
Variants in Escherichia coli: proteins containing residues 1-285 and residues 1-300 retain full chorismate mutase activity and prephenate dehydratase activity, but exhibit no feedback inhibition. Proteins containing residues 101-386 and residues 101-300 retain full prephenate dehydratase activity, but lack mutase activity [Zhang 1998]; H131A (30% activity compared to wild-type enzyme) [Christendat 1998]; H153N (lower turnover and higher KM than wild-type enzyme) [Christendat 1998]; H189N (much lower turnover than wild-type enzyme) [Christendat 1998]; H197N (lower turnover and higher KM than wild-type enzyme) [Christendat 1998]; H239N (lower turnover and higher KM than wild-type enzyme) [Christendat 1998]; H245N (lower turnover and higher KM than wild-type enzyme) [Christendat 1998]; H257A (lower turnover and higher KM than wild-type enzyme) [Christendat 1998]; H265A (lower turnover and higher KM than wild-type enzyme) [Christendat 1998]; H347N (lower turnover than wild-type enzyme) [Christendat 1998]; K37A (more poorly expressed than wild-type, inactive and instable) [Christendat 1998]; K37Q (no activity) [Christendat 1998]; DELTA102-285 (hybrid of chorismate mutase and allosteric domain from P-protein without prephrenate dehydratase) [Zhang 2003]; A32S (increased catalytic efficiency) [Lassila 2005]; D48I (no activity) [Lassila 2005]; I81L/V85I (reduced catalytic efficiency, alters packing against the hydrophobic ring face of the reacting molecule) [Lassila 2005]; L7I (no significant effect on catalytic efficiency) [Lassila 2005]; V35I (increased KM and turnover values compared to wild type) [Lassila 2005]; EcCM active-site residues (Leu7, Ala32, Val35, Asp48, Ile81, Val85) that mutated in our previous computational design experiment. Each of the 114 variants tested for complementation of the chorismate mutase deficiency of the auxotrophic Escherichia coli KA12/pKIMP-UAUC system. 34% of all single mutants are scored as biological active [Lassila 2007]
Subunits in Escherichia coli: x * 40000, chorismate mutase/prephenate dehydratase, tryptic fingerprinting suggests that the 40000 MW subunits are closely similar if not identical [Gething 1976b]; dimer (2 * 39000, SDS-PAGE) [Davidson 1987a]; dimer (2 * 42042, calculation from nucleotide sequence) [Davidson 1987a]; x * 40000, the smallest native species of the enzyme, determined by sedimentation equilibrium, appears to be a dimer [Davidson 1987b]; homodimer (alpha2, 2 * 11883-11887, deduced from amino acid sequence, ESI-MS, MALDI-MS) [MacBeath 1998]; dimer (SDS-PAGE and gel filtration) [Zhang 2003]
Molecular weight in Escherichia coli: 40000 Da (x * 40000, chorismate mutase/prephenate dehydratase, tryptic fingerprinting suggests that the 40000 MW subunits are closely similar if not identical) [Gething 1976b]; 39000 Da (2 * 39000, SDS-PAGE) [Davidson 1987a]; 42042 Da (2 * 42042, calculation from nucleotide sequence) [Davidson 1987a]; 78000 Da (sedimentation equilibrium analysis) [Davidson 1987a]; 40000 Da (x * 40000, the smallest native species of the enzyme, determined by sedimentation equilibrium, appears to be a dimer) [Davidson 1987b]; 25790 Da (gel filtration) [MacBeath 1998]
Temperature optimum in Escherichia coli: 37 °C (assay at) [Lassila 2007]
Thermal stability in Escherichia coli: 54 °C (1 h, 50% loss of activity, wild-type enzyme) [Zhang 1998]; 58 °C (1 h, 50% inactivation, genetically engineered enzyme with amino acid residues 1-285) [Zhang 1998]; 62 °C (1 h, 50% inactivation, genetically engineered enzyme with amino acid residues 1-300) [Zhang 1998]; 63 °C (midpoint of unfolding transitions) [MacBeath 1998]; The melting point of the active complementations (changes in position 7, 32, 35, 48, 81 and 85) is shown [Lassila 2007]
Stability in Escherichia coli: the enzyme is stable in high concentrations of glycerol, above 10% v/v, pH 7.5-8.0, and in the presence of thiols, citrate, and NAD+ [Davidson 1987a]
Storage in Escherichia coli: -78°C, 100 mM N-ethylmorpholine, 1.0 mM dithioerythritol, 1.0 mM N-ethylene-diaminetetraacetic acid, 21 mM trisodium citrate, 10% (v/v) glycerol in doubly distilled water adjusted to pH 7.0 with concentrated HCl [Hediger 2004]
Cloning in Escherichia coli: expression in Escherichia coli [Christendat 1998, MacBeath 1998, Zhang 2003]; expression in Escherichia coli BL21(DE3) [Lassila 2005]; expressed in Escherichia coli strain FA114 [Chavez-Bejar 2008]; expressed in Arabidopsis thaliana [Tzin 2009]; generation of transgenic Arabidopsis plants expressing a bacterial feedback-insensitive chorismate mutase/prephenate dehydratase gene (truncated PheA) under the control of the 35S CaMV promoter, fused inframe at the 3' end of the coding sequence to DNA encoding a hemagglutinin epitope tag. Two chimeric constructs: in one, DNA encoding a Rubisco small subunit-3A plastid transit peptide is fused in-frame to the 5' end of the PheA open reading frame to direct the bacterial enzyme in to the plastid where aromatic amino acid biosynthesis is localized. The second construct lacks the Rubisco small subunit-3A plastid transit peptide in order to test whether aromatic amino acid metabolism is strictly localized to the plastid or whether at least some parts of it operate in the cytosol. Both constructs transformed into Arabidopsis plants, and homozygous T2 plants are generated [Tzin 2009]
Purification in Escherichia coli: chorismate mutase/prephenate dehydratase [Gething 1976a, Davidson 1987a, Stewart 1991, Davidson 1987b]; N-terminal Met1 is in most samples removed [MacBeath 1998]
Renaturation in Escherichia coli: misfolded, higher-order aggregates convert into fully active dimeric protein by denaturation with guanidinium chloride and subsequent renaturation upon dilution into native buffer [MacBeath 1998]; refolding after treatment with urea [MacBeath 1998]
Application in Escherichia coli: analysis (As an intramolecular reaction that appears to be catalyzed without intermediate steps, covalent catalysis, or modification of the reaction pathway, the chorismate-prephenate rearrangement has become an important model system for theoretical approaches to the study of enzyme catalysis) [Lassila 2007]; synthesis (synthesis of L-phenylalanine (an important amino acid that is widely used in the production of food flavors and pharmaceuticals) by engineered Escherichia coli. Coexpression of Vitreoscilla hemoglobin gene, driven by a tac promoter, with the genes encoding 3-deoxy-D-arabinoheptulosonate-7-phosphate synthetase (aroF) and feedback-resistant chorismate mutase/prephenate dehydratase (pheAfbr), leads to increased productivity of L-phenylalanine and decreased demand for aeration by Escherichia coli CICC10245) [Wu 2018]
Names used in Escherichia coli: chorismate mutase [Christendat 1998, MacBeath 1998, Zhang 2003, Mandal 2003, Zhang 2005a, Hediger 2004, Lassila 2005, Lassila 2007]; EcCM [MacBeath 1998, Mandal 2003, Lassila 2005]; EcCM-R [Zhang 2003]; P-protein [Zhang 2003]; chorismate mutase-prephenate dehydrogenase (bifunctional enzyme) [Chavez-Bejar 2008]; CM-prephenate dehydratase (bifunctional enzyme) [Chavez-Bejar 2008]; CM-TyrAp (bifunctional enzyme) [Chavez-Bejar 2008]; Chorismate mutase/prephenate dehydratase [Tzin 2009, Wu 2018]; CM/PDT (bi-functional chorismate mutase/prephenate dehydratase) [Tzin 2009]; PheA [Tzin 2009, Wu 2018]

References:
[Cotton 1965] Cotton, R.G.H.; Gibson, F. The biosynthesis of phenylalanine and tyrosine enzymes converting chorismic acid into prephenic acid and their relationships to prephenate dehydratase and prephenate dehydrogenase (1965), Biochim. Biophys. Acta, 100, 76-88.
[Gething 1976a] Gething, M.J.; Davidson, B.E.; Dopheide, T.A.A. Chorismate mutase/prephenate dehydratase from Escherichia coli K12. 1. The effect of NaCl and its use in a new purification involving affinity chromatography on sepharosyl-phenylalanine (1976), Eur. J. Biochem., 71, 317-325.
[Gething 1976b] Gething, M.J.; Davidson, B.E. Chorismate mutase/prephenate dehydratase from Escherichia coli K12. 2. Evidence for identical subunits catalysing the two activities (1976), Eur. J. Biochem., 71, 327-336.
[Hoare 1982] Hoare, J.H.; Berchtold, G.A. Chorismate mutase-catalyzed reaction of (+/-)-chorismic acid (1982), Biochem. Biophys. Res. Commun., 106, 660-662.
[Davidson 1987a] Davidson, B.E.; Hudson, G.S. Chorismate mutase-prephenate dehydrogenase from Escherichia coli (1987), Methods Enzymol., 142, 440-450.
[Stewart 1991] Stewart, J.; Wilson, D.B.; Ganem, B. Chorismate mutase/prephenate dehydratase from Escherichia coli: subcloning, overproduction and purification (1991), Tetrahedron, 47, 2573-2577.
[Bartlett 1988] Bartlett, P.A.; Nakagawa, Y.; Johnson, C.R.; Reich, S.H.; Luis, A. Chorismate mutase inhibitors: synthesis and evaluation of some potential transition-state analogues (1988), J. Org. Chem., 53, 3195-3210.
[Stewart 1990] Stewart, J.; Wilson, D.B.; Ganem, B. A genetically engineered monofunctional chorismate mutase (1990), J. Am. Chem. Soc., 112, 4582-4584.
[Lee 1998] Lee, A.Y.; Zhang, S.; Kongsaeree, P.; Clardy, J.; Ganem, B.; Erickson,J.W.; Xie, D. Thermodynamics of a transition state analogue inhibitor binding to Escherichia coli chorismate mutase: probing the charge state of an active site residue and its role in inhibitor binding and catalysis (1998), Biochemistry, 37, 9052-9057.
[Hertel 1991] Hertel, S.C.; Hieke, M.; Gröger, D. Purification and characterization of chorismate mutase isoenzymes from Ruta graveolens (1991), Acta Biotechnol., 11, 39-48.
[Eberhard 1993] Eberhard, J.; Raesecke, H.R.; Schmid, J.; Amrhein, N. Cloning and expression in yeast of a higher plant chorismate mutase. Molecular cloning, sequencing of the cDNA and characterization of the Arabidopsis thaliana enzyme expressed in yeast (1993), FEBS Lett., 334, 233-236.
[Zhang 1996] Zhang, S.; Kongaeree, P.; Clardy, J.; Wilson, D.B.; Ganem, B. Site-directed mutagenesis of monofunctional chorismate mutase engineered from the E. coli P-protein (1996), Bioorg. Med. Chem., 4, 1015-1020.
[Zhang 1998] Zhang, S.; Pohnert, G.; Kongsaeree, P.; Wilson, D.B.; Clardy, J.; Ganem, B. Chorismate mutase-prephenate dehydratase from Escherichia coli. Study of catalytic and regulatory domains using genetically engineered proteins (1998), J. Biol. Chem., 273, 6248-6253.
[Davidson 1987b] Davidson, B.E. Chorismate mutase-prephenate dehydratase from Escherichia coli (1987), Methods Enzymol., 142, 432-439.
[Christendat 1998] Christendat, D.; Saridakis, V.C.; Turnbull, J.L. Use of site-directed mutagenesis to identify residues specific for each reaction catalyzed by chorismate mutase-prephenate dehydrogenase from Escherichia coli (1998), Biochemistry, 37, 15703-15712.
[MacBeath 1998] MacBeath, G.; Kast, P.; Hilvert, D. A small, thermostable, and monofunctional chorismate mutase from the archaeon Methanococcus jannaschii (1998), Biochemistry, 37, 10062-10073.
[Zhang 2003] Zhang, S.; Wilson, D.B.; Ganem, B. An engineered chorismate mutase with allosteric regulation (2003), Bioorg. Med. Chem., 11, 3109-3114.
[Mandal 2003] Mandal, A.; Hilvert, D. Charge optimization increases the potency and selectivity of a chorismate mutase inhibitor (2003), J. Am. Chem. Soc., 125, 5598-5599.
[Qamra 2005] Qamra, R.; Prakash, P.; Aruna, B.; Hasnain, S.E.; Mande, S.C. Crystallization and preliminary x-ray crystallographic studies of Mycobacterium tuberculosis chorismate mutase (2005), Acta Crystallogr. Sect. F, F61, 473-475.
[Zhang 2005a] Zhang, X.; Zhang, X; Bruice, T.C. A definitive mechanism for chorismate mutase (2005), Biochemistry, 44, 10443-10448.
[Hediger 2004] Hediger, M.E. Design, synthesis, and evaluation of aza inhibitors of chorismate mutase (2004), Bioorg. Med. Chem., 12, 4995-5010.
[Sasso 2005] Sasso, S.; Ramakrishnan, C.; Gamper, M.; Hilvert, D.; Kast, P. Characterization of the secreted chorismate mutase from the pathogen Mycobacterium tuberculosis (2005), FEBS J., 272, 375-389.
[Prakash 2005] Prakash, P.; Aruna, B.; Sardesai, A.A.; Hasnain, S.E. Purified recombinant hypothetical protein coded by open reading frame Rv1885c of Mycobacterium tuberculosis exhibits a monofunctional AroQ class of periplasmic chorismate mutase activity (2005), J. Biol. Chem., 280, 19641-19648.
[Lassila 2005] Lassila, J.K.; Keeffe, J.R.; Oelschlaeger, P.; Mayo, S.L. Computationally designed variants of Escherichia coli chorismate mutase show altered catalytic activity (2005), Protein Eng. Des. Sel., 18, 161-163.
[Krengel 2006] Krengel, U.; Dey, R.; Sasso, S.; Okvist, M.; Ramakrishnan, C.; Kast, P. Preliminary X-ray crystallographic analysis of the secreted chorismate mutase from Mycobacterium tuberculosis: a tricky crystallization problem solved (2006), Acta Crystallogr. Sect. F, 62, 441-445.
[Qamra 2006] Qamra, R.; Prakash, P.; Aruna, B.; Hasnain, S.E.; Mande, S.C. The 2.15 A crystal structure of Mycobacterium tuberculosis chorismate mutase reveals an unexpected gene duplication and suggests a role in host-pathogen interactions (2006), Biochemistry, 45, 6997-7005.
[Lassila 2007] Lassila, J.K.; Keeffe, J.R.; Kast, P.; Mayo, S.L. Exhaustive mutagenesis of six secondary active-site residues in Escherichia coli chorismate mutase shows the importance of hydrophobic side chains and a helix N-capping position for stability and catalysis (2007), Biochemistry, 46, 6883-6891.
[Agrawal 2007] Agrawal, H.; Kumar, A.; Bal, N.C.; Siddiqi, M.I.; Arora, A. Ligand based virtual screening and biological evaluation of inhibitors of chorismate mutase (Rv1885c) from Mycobacterium tuberculosis H37Rv (2007), Bioorg. Med. Chem. Lett., 17, 3053-3058.
[Kim 2006] Kim, S.K.; Reddy, S.K.; Nelson, B.C.; Vasquez, G.B.; Davis, A.; Howard, A.J.; Patterson, S.; Gilliland, G.L.; Ladner, J.E.; Reddy, P.T. Biochemical and structural characterization of the secreted chorismate mutase (Rv1885c) from Mycobacterium tuberculosis H37Rv: an *AroQ enzyme not regulated by the aromatic amino acids (2006), J. Bacteriol., 188, 8638-8648.
[Okvist 2006] Okvist, M.; Dey, R.; Sasso, S.; Grahn, E.; Kast, P.; Krengel, U. 1.6 A crystal structure of the secreted chorismate mutase from Mycobacterium tuberculosis: novel fold topology revealed (2006), J. Mol. Biol., 357, 1483-1499.
[Chavez-Bejar 2008] Chavez-Bejar, M.I.; Lara, A.R.; Lopez, H.; Hernandez-Chavez, G.; Martinez, A.; Ramirez, O.T.; Bolivar, F.; Gosset, G. Metabolic engineering of Escherichia coli for L-tyrosine production by expression of genes coding for the chorismate mutase domain of the native chorismate mutase-prephenate dehydratase and a cyclohexadienyl dehydrogenase from Zymomonas mobilis (2008), Appl. Environ. Microbiol., 74, 3284-3290.
[Kim 2008] Kim, S.K.; Reddy, S.K.; Nelson, B.C.; Robinson, H.; Reddy, P.T.; Ladner, J.E. A comparative biochemical and structural analysis of the intracellular chorismate mutase (Rv0948c) from Mycobacterium tuberculosis H(37)R(v) and the secreted chorismate mutase (y2828) from Yersinia pestis (2008), FEBS J., 275, 4824-4835.
[Okvist 2009] Okvist, M.; Sasso, S.; Roderer, K.; Kast, P.; Krengel, U. A novel noncovalent complex of chorismate mutase and DAHP synthase from Mycobacterium tuberculosis: protein purification, crystallization and X-ray diffraction analysis (2009), Acta Crystallogr. Sect. F, 65, 1048-1052.
[Sasso 2009] Sasso, S.; Okvist, M.; Roderer, K.; Gamper, M.; Codoni, G.; Krengel, U.; Kast, P. Structure and function of a complex between chorismate mutase and DAHP synthase: efficiency boost for the junior partner (2009), EMBO J., 28, 2128-2142.
[Tzin 2009] Tzin, V.; Malitsky, S.; Aharoni, A.; Galili, G. Expression of a bacterial bi-functional chorismate mutase/prephenate dehydratase modulates primary and secondary metabolism associated with aromatic amino acids in Arabidopsis (2009), Plant J., 60, 156-167.
[Khanapur 2017] Khanapur, M.; Alvala, M.; Prabhakar, M.; Shiva Kumar, K.; Edwin, R.K.; Sri Saranya, P.S.; Patel, R.K.; Bulusu, G.; Misra, P.; Pal, M. Mycobacterium tuberculosis chorismate mutase a potential target for TB (2017), Bioorg. Med. Chem., 25, 1725-1736 .
[Wu 2018] Wu, W.B.; Guo, X.L.; Zhang, M.L.; Huang, Q.G.; Qi, F.; Huang, J.Z. Enhancement of L-phenylalanine production in Escherichia coli by heterologous expression of Vitreoscilla hemoglobin (2018), Biotechnol. Appl. Biochem., 65, 476-483 .
[Jeankumar 2014] Jeankumar, V.U.; Alokam, R.; Sridevi, J.P.; Suryadevara, P.; Matikonda, S.S.; Peddi, S.; Sahithi, S.; Alvala, M.; Yogeeswari, P.; Sriram, D. Discovery and structure optimization of a series of isatin derivatives as Mycobacterium tuberculosis chorismate mutase inhibitors (2014), Chem. Biol. Drug Des., 83, 498-506 .
[Alokam 2014] Alokam, R.; Jeankumar, V.; Sridevi, J.; Matikonda, S.; Peddi, S.; Alvala, M.; Yogeeswari, P.; Sriram, D. Identification and structure-activity relationship study of carvacrol derivatives as Mycobacterium tuberculosis chorismate mutase inhibitors (2014), J. Enzyme Inhib. Med. Chem., 29, 547-554 .